MNXR180711: acyl-CoA: diacylglycerol acyltransferase (18:1(11Z))

Reaction: 1,2-Diacyl-sn-glycerol (1-hexadecanoyl,2-(9Z)-octadecenoyl, 16:0/18:1(9Z)) + (11Z)-octadecenoyl-CoA = CoA + Triacylglycerol (16:0/18:1(9Z)/18:1(11Z))
Not balanced or not checked.

The same reaction in each source database:
- ModelSEED rxn34807 (acyl-CoA: diacylglycerol acyltransferase (18:1(11Z)); R_ACOADAGAT1601819Z18111Z): 1,2-Diacyl-sn-glycerol (1-hexadecanoyl,2-(9Z)-octadecenoyl, 16:0/18:1(9Z)) + (11Z)-octadecenoyl-coa = CoA + Triacylglycerol (16:0/18:1(9Z)/18:1(11Z))
